EC 2.1.1.77: protein-L-isoaspartate(D-aspartate) O-methyltransferase

Other names: L-isoaspartyl protein carboxyl methyltransferase; protein beta-aspartate O-methyltransferase; protein D-aspartate methyltransferase; protein L-isoaspartyl methyltransferase
Class: Transferases (EC 2.-.-.-) > Transferring one-carbon groups (EC 2.1.-.-) > Methyltransferases (EC 2.1.1.-)
Reaction catalysed:
- [protein]-L-isoaspartate + S-adenosyl-L-methionine = [protein]-L-isoaspartate alpha-methyl ester + S-adenosyl-L-homocysteine
Rhea reactions: [protein]-L-isoaspartate + S-adenosyl-L-methionine = [protein]-L-isoaspartate alpha-methyl ester + S-adenosyl-L-homocysteine (RHEA:12705); [protein]-D-aspartate + S-adenosyl-L-methionine = [protein]-D-aspartate methyl ester + S-adenosyl-L-homocysteine (RHEA:68048)
Comments:
- D-aspartate (but not L-aspartate) residues in proteins can also act as acceptors.
- Formerly EC 2.1.1.24.

Swiss-Prot proteins (332 in 317 organisms):
- Aeromonas hydrophila subsp. hydrophila (strain ATCC 7966 / DSM 30187 / BCRC 13018 / CCUG 14551 / JCM 1027 / KCTC 2358 / NCIMB 9240 / NCTC 8049): pcm (A0KGH9)
- Aeromonas salmonicida (strain A449): pcm (A4SRB5)
- Aeropyrum pernix (strain ATCC 700893 / DSM 11879 / JCM 9820 / NBRC 100138 / K1): pcm (Q9YDA1)
- Afipia carboxidovorans (strain ATCC 49405 / DSM 1227 / KCTC 32145 / OM5) (Oligotropha carboxidovorans): pcm (B6JFP0)
- Alcanivorax borkumensis (strain ATCC 700651 / DSM 11573 / NCIMB 13689 / SK2): pcm (Q0VQD1)
- Aliivibrio fischeri (strain ATCC 700601 / ES114) (Vibrio fischeri): pcm (Q5E332)
- Aliivibrio fischeri (strain MJ11) (Vibrio fischeri): pcm (B5FAF3)
- Aliivibrio salmonicida (strain LFI1238) (Vibrio salmonicida (strain LFI1238)): pcm (B6EKL2)
- Alkalilimnicola ehrlichii (strain ATCC BAA-1101 / DSM 17681 / MLHE-1): pcm (Q0A7L5)
- Alteromonas mediterranea (strain DSM 17117 / CIP 110805 / LMG 28347 / Deep ecotype): pcm (B4RZG8)
- Anaeromyxobacter dehalogenans (strain 2CP-C): pcm (Q2IIL9)
- Anaeromyxobacter dehalogenans (strain ATCC BAA-258 / DSM 21875 / 2CP-1): pcm (B8J9E3)
- Anaeromyxobacter sp. (strain Fw109-5): pcm1 (A7HC32), pcm2 (A7HHV3)
- Arabidopsis thaliana (Mouse-ear cress): PIMT1 (Q42539), PIMT2 (Q64J17)
- Archaeoglobus fulgidus (strain ATCC 49558 / DSM 4304 / JCM 9628 / NBRC 100126 / VC-16): pcm1 (O30199), pcm2 (O27962)
- Aromatoleum aromaticum (strain DSM 19018 / LMG 30748 / EbN1) (Azoarcus sp. (strain EbN1)): pcm (Q5P833)
- Azoarcus olearius: pcm (A1K4F0)
- Azorhizobium caulinodans (strain ATCC 43989 / DSM 5975 / JCM 20966 / LMG 6465 / NBRC 14845 / NCIMB 13405 / ORS 571): pcm (A8I4G3)
- Bordetella avium (strain 197N): pcm (Q2L008)
- Bordetella bronchiseptica (strain ATCC BAA-588 / NCTC 13252 / RB50) (Alcaligenes bronchisepticus): pcm (Q7WI37)
- Bordetella parapertussis (strain 12822 / ATCC BAA-587 / NCTC 13253): pcm (Q7W671)
- Bordetella petrii (strain ATCC BAA-461 / DSM 12804 / CCUG 43448 / CIP 107267 / Se-1111R): pcm (A9IP04)
- Bos taurus (Bovine): PCMT1 (P15246)
- Bradyrhizobium sp. (strain BTAi1 / ATCC BAA-1182): pcm (A5EJV5)
- Bradyrhizobium sp. (strain ORS 278): pcm (A4YV66)
- Brucella anthropi (strain ATCC 49188 / DSM 6882 / CCUG 24695 / JCM 21032 / LMG 3331 / NBRC 15819 / NCTC 12168 / Alc 37) (Ochrobactrum anthropi): pcm (A6X6Y1)
- Burkholderia ambifaria (strain ATCC BAA-244 / DSM 16087 / CCUG 44356 / LMG 19182 / AMMD) (Burkholderia cepacia (strain AMMD)): pcm (Q0BEV7)
- Burkholderia ambifaria (strain MC40-6): pcm (B1YRE4)
- Burkholderia cenocepacia (strain HI2424): pcm (A0K7U6)
- Burkholderia lata (strain ATCC 17760 / DSM 23089 / LMG 22485 / NCIMB 9086 / R18194 / 383): pcm (Q39FP9)
- Burkholderia mallei (strain ATCC 23344): pcm (Q62JV3)
- Burkholderia mallei (strain NCTC 10229): pcm (A2S291)
- Burkholderia mallei (strain NCTC 10247): pcm (A3MK86)
- Burkholderia mallei (strain SAVP1): pcm (A1V4L2)
- Burkholderia orbicola (strain AU 1054): pcm (Q1BGY4)
- Burkholderia orbicola (strain MC0-3): pcm (B1JTA2)
- Burkholderia pseudomallei (strain 1106a): pcm (A3NVY1)
- Burkholderia pseudomallei (strain 1710b): pcm (Q3JRP1)
- Burkholderia pseudomallei (strain 668): pcm (A3NA64)
- Burkholderia pseudomallei (strain K96243): pcm (Q63UU3)
- Burkholderia thailandensis (strain ATCC 700388 / DSM 13276 / CCUG 48851 / CIP 106301 / E264): pcm (Q2SWF4)
- Burkholderia vietnamiensis (strain G4 / LMG 22486) (Burkholderia cepacia (strain R1808)): pcm (A4JEQ0)
- Caenorhabditis elegans: pcm-1 (Q27873)
- Caulobacter sp. (strain K31): pcm (B0T1Q1)
- Caulobacter vibrioides (strain ATCC 19089 / CIP 103742 / CB 15) (Caulobacter crescentus): pcm (Q9A6T6)
- Caulobacter vibrioides (strain NA1000 / CB15N) (Caulobacter crescentus): pcm (B8GX51)
- Cellvibrio japonicus (strain Ueda107) (Pseudomonas fluorescens subsp. cellulosa): pcm (B3PJA8)
- Cereibacter sphaeroides (strain ATCC 17023 / DSM 158 / JCM 6121 / CCUG 31486 / LMG 2827 / NBRC 12203 / NCIMB 8253 / ATH 2.4.1.) (Rhodobacter sphaeroides): pcm (Q3J3D1)
- Cereibacter sphaeroides (strain ATCC 17025 / ATH 2.4.3) (Rhodobacter sphaeroides): pcm (A4WU05)
- Cereibacter sphaeroides (strain ATCC 17029 / ATH 2.4.9) (Rhodobacter sphaeroides): pcm (A3PIZ8)
- Cereibacter sphaeroides (strain KD131 / KCTC 12085) (Rhodobacter sphaeroides): pcm (B9KQZ1)
- Chlorobaculum parvum (strain DSM 263 / NCIMB 8327) (Chlorobium vibrioforme subsp. thiosulfatophilum): pcm (B3QQM1)
- Chlorobaculum tepidum (strain ATCC 49652 / DSM 12025 / NBRC 103806 / TLS) (Chlorobium tepidum): pcm (Q8KFW8)
- Chlorobium limicola (strain DSM 245 / NBRC 103803 / 6330): pcm (B3EEX3)
- Chlorobium luteolum (strain DSM 273 / BCRC 81028 / 2530) (Pelodictyon luteolum): pcm (Q3B1L6)
- Chlorobium phaeobacteroides (strain BS1): pcm (B3ELJ9)
- Chlorobium phaeobacteroides (strain DSM 266 / SMG 266 / 2430): pcm (A1BDC1)
- Chlorobium phaeovibrioides (strain DSM 265 / 1930) (Prosthecochloris vibrioformis (strain DSM 265)): pcm (A4SGH4)
- Christiangramia forsetii (strain DSM 17595 / CGMCC 1.15422 / KT0803) (Gramella forsetii): pcm (A0LZ51)
- Chromobacterium violaceum (strain ATCC 12472 / DSM 30191 / JCM 1249 / CCUG 213 / NBRC 12614 / NCIMB 9131 / NCTC 9757 / MK): pcm (Q7NRV0)
- Chromohalobacter israelensis (strain ATCC BAA-138 / DSM 3043 / CIP 106854 / NCIMB 13768 / 1H11) (Chromohalobacter salexigens): pcm (Q1QU77)
- Citrobacter koseri (strain ATCC BAA-895 / CDC 4225-83 / SGSC4696): pcm (A8ANV7)
- Colwellia psychrerythraea (strain 34H / ATCC BAA-681) (Vibrio psychroerythus): pcm (Q487E5)
- Cronobacter sakazakii (strain ATCC BAA-894) (Enterobacter sakazakii): pcm (A7MJ61)
- Cupriavidus necator (strain ATCC 17699 / DSM 428 / KCTC 22496 / NCIMB 10442 / H16 / Stanier 337) (Ralstonia eutropha): pcm1 (Q0KB67), pcm2 (Q0K951)
- Cupriavidus pinatubonensis (strain JMP 134 / LMG 1197) (Cupriavidus necator (strain JMP 134)): pcm (Q46ZH2)
- Cytophaga hutchinsonii (strain ATCC 33406 / DSM 1761 / CIP 103989 / NBRC 15051 / NCIMB 9469 / D465): pcm (Q11TS0)
- Danio rerio (Zebrafish) (Brachydanio rerio): pcmt (Q92047)
- Dechloromonas aromatica (strain RCB): pcm (Q47D25)
- Desulfosudis oleivorans (strain DSM 6200 / JCM 39069 / Hxd3) (Desulfococcus oleovorans): pcm (A8ZXR8)
- Desulfotalea psychrophila (strain LSv54 / DSM 12343): pcm (Q6ARM1)
- Desulfovibrio desulfuricans (strain ATCC 27774 / DSM 6949 / MB): pcm (B8J017)
- Dictyoglomus thermophilum (strain ATCC 35947 / DSM 3960 / H-6-12): pcm (B5YF00)
- Dictyoglomus turgidum (strain DSM 6724 / Z-1310): pcm (B8E0T1)
- Dictyostelium discoideum (Social amoeba): pcmA (Q9GPS6)
- Dinoroseobacter shibae (strain DSM 16493 / NCIMB 14021 / DFL 12): pcm (A8LQK6)
- Drosophila melanogaster (Fruit fly): Pcmt (Q27869)
- Ectopseudomonas mendocina (strain ymp) (Pseudomonas mendocina): pcm (A4XWR1)
- Enterobacter sp. (strain 638): pcm (A4WDU8)
- Erwinia tasmaniensis (strain DSM 17950 / CFBP 7177 / CIP 109463 / NCPPB 4357 / Et1/99): pcm (B2VG25)
- Escherichia coli (strain 55989 / EAEC): pcm (B7LEG1)
- Escherichia coli (strain ATCC 8739 / DSM 1576 / NBRC 3972 / NCIMB 8545 / WDCM 00012 / Crooks): pcm (B1IUT6)
- Escherichia coli (strain K12 / DH10B): pcm (B1XCR9)
- Escherichia coli (strain K12 / MC4100 / BW2952): pcm (C4ZZP7)
- Escherichia coli (strain K12): pcm (P0A7A5)
- Escherichia coli (strain SE11): pcm (B6I6D3)
- Escherichia coli (strain SMS-3-5 / SECEC): pcm (B1LQ63)
- Escherichia coli (strain UTI89 / UPEC): pcm (Q1R7U8)
- Escherichia coli O127:H6 (strain E2348/69 / EPEC): pcm (B7UHG2)
- Escherichia coli O139:H28 (strain E24377A / ETEC): pcm (A7ZQI7)
- Escherichia coli O157:H7: pcm (P0A7A6)
- Escherichia coli O157:H7 (strain EC4115 / EHEC): pcm (B5Z3A5)
- Escherichia coli O17:K52:H18 (strain UMN026 / ExPEC): pcm (B7N6X3)
- Escherichia coli O1:K1 / APEC: pcm (A1AET7)
- Escherichia coli O45:K1 (strain S88 / ExPEC): pcm (B7MKL7)
- Escherichia coli O6:H1 (strain CFT073 / ATCC 700928 / UPEC): pcm (Q8FEJ8)
- Escherichia coli O7:K1 (strain IAI39 / ExPEC): pcm (B7NT87)
- Escherichia coli O8 (strain IAI1): pcm (B7LXF5)
- Escherichia coli O81 (strain ED1a): pcm (B7MZ44)
- Escherichia coli O9:H4 (strain HS): pcm (A8A3M2)
- Escherichia fergusonii (strain ATCC 35469 / DSM 13698 / CCUG 18766 / IAM 14443 / JCM 21226 / LMG 7866 / NBRC 102419 / NCTC 12128 / CDC 0568-73): pcm (B7LWJ2)
- Fervidobacterium nodosum (strain ATCC 35602 / DSM 5306 / Rt17-B1): pcm (A7HL14)
- Flavobacterium johnsoniae (strain ATCC 17061 / DSM 2064 / JCM 8514 / BCRC 14874 / CCUG 350202 / NBRC 14942 / NCIMB 11054 / UW101) (Cytophaga johnsonae): pcm (A5FEA5)
- Flavobacterium psychrophilum (strain ATCC 49511 / DSM 21280 / CIP 103535 / JIP02/86): pcm (A6H0V1)
- Gallus gallus (Chicken): PCMT1 (Q5F3N1)
- Geobacter metallireducens (strain ATCC 53774 / DSM 7210 / GS-15): pcm (Q39VS0)
- Geobacter sulfurreducens (strain ATCC 51573 / DSM 12127 / PCA): pcm (Q74CZ5)
- Geotalea uraniireducens (strain Rf4) (Geobacter uraniireducens): pcm1 (A5GEF7), pcm2 (A5G4S7), pcm3 (A5G6S0)
- Gloeobacter violaceus (strain ATCC 29082 / PCC 7421): pcm (Q7NJY2)
- Hahella chejuensis (strain KCTC 2396): pcm (Q2SKW3)
- Halorhodospira halophila (strain DSM 244 / SL1) (Ectothiorhodospira halophila (strain DSM 244 / SL1)): pcm (A1WWY5)
- Helicobacter pylori (strain ATCC 700392 / 26695) (Campylobacter pylori): pcm (P56133)
- Helicobacter pylori (strain DSM 105292 / G27): pcm (B5Z887)
- Helicobacter pylori (strain J99 / ATCC 700824) (Campylobacter pylori J99): pcm (Q9ZKC2)
- Helicobacter pylori (strain P12): pcm (B6JMT1)
- Herminiimonas arsenicoxydans: pcm (A4G4J3)
- Herpetosiphon aurantiacus (strain ATCC 23779 / DSM 785 / 114-95): pcm (A9AUP1)
- Homo sapiens (Human): PCMT1 (P22061)
- Hyperthermus butylicus (strain DSM 5456 / JCM 9403 / PLM1-5): pcm (A2BKH8)
- Idiomarina loihiensis (strain ATCC BAA-735 / DSM 15497 / L2-TR): pcm (Q5QUB2)
- Ignicoccus hospitalis (strain KIN4/I / DSM 18386 / JCM 14125): pcm (A8AAV7)
- Jannaschia sp. (strain CCS1): pcm (Q28TH8)
- Janthinobacterium sp. (strain Marseille) (Minibacterium massiliensis): pcm (A6SZX9)
- Klebsiella pneumoniae subsp. pneumoniae (strain ATCC 700721 / MGH 78578): pcm (A6TD35)
- Klebsiella variicola (strain 342) (Klebsiella pneumoniae): pcm (B5XV38)
- Korarchaeum cryptofilum (strain OPF8): pcm (B1L6T9)
- Koribacter versatilis (strain Ellin345): pcm (Q1INS6)
- Lawsonia intracellularis (strain PHE/MN1-00): pcm (Q1MRE5)
- Leptothrix cholodnii (strain ATCC 51168 / LMG 8142 / SP-6) (Leptothrix discophora (strain SP-6)): pcm (B1Y0T0)
- Macaca fascicularis (Crab-eating macaque) (Cynomolgus monkey): PCMT1 (Q4R5H0)
- Magnetococcus marinus (strain ATCC BAA-1437 / JCM 17883 / MC-1): pcm (A0L4K5)
- Maricaulis maris (strain MCS10) (Caulobacter maris): pcm (Q0ANE2)
- Maridesulfovibrio salexigens (strain ATCC 14822 / DSM 2638 / NCIMB 8403 / VKM B-1763) (Desulfovibrio salexigens): pcm (C6BTT9)
- Marinobacter nauticus (strain ATCC 700491 / DSM 11845 / VT8) (Marinobacter aquaeolei): pcm1 (A1TZ54), pcm2 (A1U4P7)
- Methanocaldococcus jannaschii (strain ATCC 43067 / DSM 2661 / JAL-1 / JCM 10045 / NBRC 100440) (Methanococcus jannaschii): pcm (Q57636)
- Methanocella arvoryzae (strain DSM 22066 / NBRC 105507 / MRE50): pcm (Q0W2W0)
- Methanococcoides burtonii (strain DSM 6242 / NBRC 107633 / OCM 468 / ACE-M): pcm (Q12UV0)
- Methanococcus aeolicus (strain ATCC BAA-1280 / DSM 17508 / OCM 812 / Nankai-3): pcm (A6UWM1)
- Methanococcus maripaludis (strain C5 / ATCC BAA-1333): pcm (A4G087)
- Methanococcus maripaludis (strain C6 / ATCC BAA-1332): pcm (A9A8I9)
- Methanococcus maripaludis (strain C7 / ATCC BAA-1331): pcm (A6VI91)
- Methanococcus maripaludis (strain DSM 14266 / JCM 13030 / NBRC 101832 / S2 / LL): pcm (Q6M116)
- Methanococcus vannielii (strain ATCC 35089 / DSM 1224 / JCM 13029 / OCM 148 / SB): pcm (A6UR90)
- Methanoculleus marisnigri (strain ATCC 35101 / DSM 1498 / JR1): pcm (A3CXP8)
- Methanopyrus kandleri (strain AV19 / DSM 6324 / JCM 9639 / NBRC 100938): pcm (Q8TYL4)
- Methanoregula boonei (strain DSM 21154 / JCM 14090 / 6A8): pcm (A7I4W9)
- Methanosarcina acetivorans (strain ATCC 35395 / DSM 2834 / JCM 12185 / C2A): pcm1 (Q8TT93), pcm2 (Q8TT94)
- Methanosarcina mazei (strain ATCC BAA-159 / DSM 3647 / Goe1 / Go1 / JCM 11833 / OCM 88) (Methanosarcina frisia): pcm (Q8PW90)
- Methanospirillum hungatei JF-1 (strain ATCC 27890 / DSM 864 / NBRC 100397 / JF-1): pcm (Q2FRW3)
- Methanothermobacter thermautotrophicus (strain ATCC 29096 / DSM 1053 / JCM 10044 / NBRC 100330 / Delta H) (Methanobacterium thermoautotrophicum): pcm (O26915)
- Methanothrix thermoacetophila (strain DSM 6194 / JCM 14653 / NBRC 101360 / PT) (Methanosaeta thermophila): pcm (A0B9U1)
- Methylibium petroleiphilum (strain ATCC BAA-1232 / LMG 22953 / PM1): pcm (A2SF76)
- Methylobacillus flagellatus (strain ATCC 51484 / DSM 6875 / VKM B-1610 / KT): pcm (Q1H095)
- Methylorubrum extorquens (strain PA1) (Methylobacterium extorquens): pcm (A9VY77)
- Methylorubrum populi (strain ATCC BAA-705 / NCIMB 13946 / BJ001) (Methylobacterium populi): pcm (B1ZJW1)
- Mus musculus (Mouse): Pcmt1 (P23506)
- Myxococcus xanthus (strain DK1622): pcm (Q1D6W9)
- Natranaerobius thermophilus (strain ATCC BAA-1301 / DSM 18059 / JW/NM-WN-LF): pcm (B2A578)
- Nitratidesulfovibrio vulgaris (strain ATCC 29579 / DSM 644 / CCUG 34227 / NCIMB 8303 / VKM B-1760 / Hildenborough) (Desulfovibrio vulgaris): pcm (Q72AZ1)
- Nitratidesulfovibrio vulgaris (strain DP4) (Desulfovibrio vulgaris): pcm (A1VD15)
- Nitratidesulfovibrio vulgaris (strain DSM 19637 / Miyazaki F) (Desulfovibrio vulgaris): pcm (B8DJP7)
- Nitrobacter winogradskyi (strain ATCC 25391 / DSM 10237 / CIP 104748 / NCIMB 11846 / Nb-255): pcm (Q3SRQ7)
- Nitrosococcus oceani (strain ATCC 19707 / BCRC 17464 / JCM 30415 / NCIMB 11848 / C-107): pcm1 (Q3JCZ3), pcm2 (Q3JAW6)
- Nitrosomonas europaea (strain ATCC 19718 / CIP 103999 / KCTC 2705 / NBRC 14298): pcm (Q82VW0)
- Nitrosomonas eutropha (strain DSM 101675 / C91 / Nm57): pcm (Q0ADP2)
- Nitrosospira multiformis (strain ATCC 25196 / NCIMB 11849 / C 71): pcm1 (Q2YCR1), pcm2 (Q2YBR7)
- Oleidesulfovibrio alaskensis (strain ATCC BAA-1058 / DSM 17464 / G20) (Desulfovibrio alaskensis): pcm (Q30ZM2)
- Opitutus terrae (strain DSM 11246 / JCM 15787 / PB90-1): pcm (B1ZPF0)
- Paraburkholderia phymatum (strain DSM 17167 / CIP 108236 / LMG 21445 / STM815) (Burkholderia phymatum): pcm (B2JG67)
- Paracoccus denitrificans (strain Pd 1222): pcm (A1B5M0)
- Paramagnetospirillum magneticum (strain ATCC 700264 / AMB-1) (Magnetospirillum magneticum): pcm (Q2W4A2)
- Parvibaculum lavamentivorans (strain DS-1 / DSM 13023 / NCIMB 13966): pcm (A7HXK6)
- Pectobacterium atrosepticum (strain SCRI 1043 / ATCC BAA-672) (Erwinia carotovora subsp. atroseptica): pcm (Q6D1B6)
- Pectobacterium carotovorum subsp. carotovorum (strain PC1): pcm (C6DDF9)
- Pelobacter propionicus (strain DSM 2379 / NBRC 103807 / OttBd1): pcm1 (A1ASL8), pcm2 (A1ASW6)
- Pelodictyon phaeoclathratiforme (strain DSM 5477 / BU-1): pcm (B4SFU3)
- Pelotomaculum thermopropionicum (strain DSM 13744 / JCM 10971 / SI): pcm (A5CYQ6)
- Petrotoga mobilis (strain DSM 10674 / SJ95): pcm (A9BH07)
- Photobacterium profundum (strain SS9): pcm (Q6LMT7)
- Photorhabdus laumondii subsp. laumondii (strain DSM 15139 / CIP 105565 / TT01) (Photorhabdus luminescens subsp. laumondii): pcm (Q7N8K3)
- Picosynechococcus sp. (strain ATCC 27264 / PCC 7002 / PR-6) (Agmenellum quadruplicatum): pcm (B1XQE1)
- Polaromonas sp. (strain JS666 / ATCC BAA-500): pcm1 (Q12A85), pcm2 (Q123X2)
- Pongo abelii (Sumatran orangutan) (Pongo pygmaeus abelii): PCMT1 (Q5RA89)
- Proteus mirabilis (strain HI4320): pcm (B4F223)
- Protochlamydia amoebophila (strain UWE25): pcm (Q6MCW9)
- Pseudoalteromonas atlantica (strain T6c / ATCC BAA-1087): pcm (Q15P27)
- Pseudoalteromonas translucida (strain TAC 125): pcm (Q3IDD2)
- Pseudomonas aeruginosa (strain ATCC 15692 / DSM 22644 / CIP 104116 / JCM 14847 / LMG 12228 / 1C / PRS 101 / PAO1): pcm (P45683)
- Pseudomonas aeruginosa (strain LESB58): pcm (B7V8C3)
- Pseudomonas aeruginosa (strain UCBPP-PA14): pcm (Q02R96)
- Pseudomonas entomophila (strain DSM 28517 / CCUG 61470 / CECT 7985 / L48): pcm (Q1I655)
- Pseudomonas fluorescens (strain ATCC BAA-477 / NRRL B-23932 / Pf-5): pcm (Q4KHE7)
- Pseudomonas fluorescens (strain Pf0-1): pcm (Q3KH83)
- Pseudomonas fluorescens (strain SBW25): pcm (C3K706)
- Pseudomonas paraeruginosa (strain DSM 24068 / PA7) (Pseudomonas aeruginosa (strain PA7)): pcm (A6V1G4)
- Pseudomonas putida (strain ATCC 47054 / DSM 6125 / CFBP 8728 / NCIMB 11950 / KT2440): pcm (Q88MF0)
- Pseudomonas putida (strain ATCC 700007 / DSM 6899 / JCM 31910 / BCRC 17059 / LMG 24140 / F1): pcm (A5W820)
- Pseudomonas putida (strain GB-1): pcm (B0KSC8)
- Pseudomonas putida (strain W619): pcm (B1JB29)
- Pseudomonas savastanoi pv. phaseolicola (strain 1448A / Race 6) (Pseudomonas syringae pv. phaseolicola (strain 1448A / Race 6)): pcm (Q48F88)
- Pseudomonas syringae pv. syringae (strain B728a): pcm (Q4ZWP9)
- Pseudomonas syringae pv. tomato (strain ATCC BAA-871 / DC3000): pcm (Q886L4)
- Pyrobaculum aerophilum (strain ATCC 51768 / DSM 7523 / JCM 9630 / CIP 104966 / NBRC 100827 / IM2): pcm (Q8ZYN0)
- Pyrobaculum arsenaticum (strain DSM 13514 / JCM 11321 / PZ6): pcm (A4WNC5)
- Pyrobaculum calidifontis (strain DSM 21063 / JCM 11548 / VA1): pcm (A3MY16)
- Pyrobaculum islandicum (strain DSM 4184 / JCM 9189 / GEO3): pcm (A1RSC6)
- Pyrobaculum neutrophilum (strain DSM 2338 / JCM 9278 / NBRC 100436 / V24Sta) (Thermoproteus neutrophilus): pcm (B1YC47)
- Pyrococcus abyssi (strain GE5 / Orsay): pcm (Q9UXX0)
- Pyrococcus furiosus (strain ATCC 43587 / DSM 3638 / JCM 8422 / Vc1): pcm (Q8TZR3)
- Pyrococcus horikoshii (strain ATCC 700860 / DSM 12428 / JCM 9974 / NBRC 100139 / OT-3): pcm (O59534)
- Ralstonia nicotianae (strain ATCC BAA-1114 / GMI1000) (Ralstonia solanacearum): pcm (Q8Y039)
- Rattus norvegicus (Rat): Pcmt1 (P22062)
- Rhizobium meliloti (strain 1021) (Ensifer meliloti) (Sinorhizobium meliloti): pcm (O08249)
- Rhodopseudomonas palustris (strain ATCC BAA-98 / CGA009): pcm (Q6NCU3)
- Rhodopseudomonas palustris (strain BisA53): pcm (Q07N42)
- Rhodopseudomonas palustris (strain BisB18): pcm (Q214W4)
- Rhodopseudomonas palustris (strain BisB5): pcm (Q136H9)
- Rhodopseudomonas palustris (strain HaA2): pcm1 (Q2J302), pcm2 (Q2IWH1)
- Rhodospirillum centenum (strain ATCC 51521 / SW): pcm (B6ISM3)
- Rhodospirillum rubrum (strain ATCC 11170 / ATH 1.1.1 / DSM 467 / LMG 4362 / NCIMB 8255 / S1): pcm (Q2RTH7)
- Roseiflexus castenholzii (strain DSM 13941 / HLO8): pcm (A7NI01)
- Roseiflexus sp. (strain RS-1): pcm (A5UZW2)
- Roseobacter denitrificans (strain ATCC 33942 / OCh 114) (Erythrobacter sp. (strain OCh 114)) (Roseobacter denitrificans): pcm (Q163U2)
- Ruegeria pomeroyi (strain ATCC 700808 / DSM 15171 / DSS-3) (Silicibacter pomeroyi): pcm (Q5LQ09)
- Ruegeria sp. (strain TM1040) (Silicibacter sp.): pcm (Q1GFP1)
- Saccharophagus degradans (strain 2-40 / ATCC 43961 / DSM 17024): pcm (Q21LB7)
- Salinibacter ruber (strain DSM 13855 / M31): pcm (Q2S176)
- Salmonella agona (strain SL483): pcm (B5F407)
- Salmonella arizonae (strain ATCC BAA-731 / CDC346-86 / RSK2980): pcm (A9MF32)
- Salmonella choleraesuis (strain SC-B67): pcm (Q57KJ8)
- Salmonella dublin (strain CT_02021853): pcm (B5FTS1)
- Salmonella enteritidis PT4 (strain P125109): pcm (B5QW14)
- Salmonella gallinarum (strain 287/91 / NCTC 13346): pcm (B5RDP9)
- Salmonella heidelberg (strain SL476): pcm (B4TFW3)
- Salmonella newport (strain SL254): pcm (B4T453)
- Salmonella paratyphi A (strain AKU_12601): pcm (B5BEY0)
- Salmonella paratyphi A (strain ATCC 9150 / SARB42): pcm (Q5PEE9)
- Salmonella paratyphi B (strain ATCC BAA-1250 / SPB7): pcm (A9N1H6)
- Salmonella paratyphi C (strain RKS4594): pcm (C0PXA3)
- Salmonella schwarzengrund (strain CVM19633): pcm (B4TTV7)
- Salmonella typhi: pcm (Q8Z474)
- Salmonella typhimurium (strain LT2 / SGSC1412 / ATCC 700720): pcm (Q8ZMF9)
- Schizosaccharomyces pombe (strain 972 / ATCC 24843) (Fission yeast): pcm2 (Q9URZ1)
- Serratia proteamaculans (strain 568): pcm (A8G9Z6)
- Shewanella amazonensis (strain ATCC BAA-1098 / SB2B): pcm (A1S4E3)
- Shewanella baltica (strain OS155 / ATCC BAA-1091): pcm (A3D789)
- Shewanella baltica (strain OS185): pcm (A6WR22)
- Shewanella baltica (strain OS195): pcm (A9KYG4)
- Shewanella baltica (strain OS223): pcm (B8E8T7)
- Shewanella denitrificans (strain OS217 / ATCC BAA-1090 / DSM 15013): pcm (Q12PY8)
- Shewanella frigidimarina (strain NCIMB 400): pcm (Q086A4)
- Shewanella halifaxensis (strain HAW-EB4): pcm (B0TK10)
- Shewanella loihica (strain ATCC BAA-1088 / PV-4): pcm (A3QC83)
- Shewanella oneidensis (strain ATCC 700550 / JCM 31522 / CIP 106686 / LMG 19005 / NCIMB 14063 / MR-1): pcm (Q8EBR6)
- Shewanella pealeana (strain ATCC 700345 / ANG-SQ1): pcm (A8H1T1)
- Shewanella piezotolerans (strain WP3 / JCM 13877): pcm (B8CJQ2)
- Shewanella putrefaciens (strain CN-32 / ATCC BAA-453): pcm (A4Y937)
- Shewanella sediminis (strain HAW-EB3): pcm1 (A8FST4), pcm2 (A8FX24)
- Shewanella sp. (strain ANA-3): pcm (A0KU88)
- Shewanella sp. (strain MR-4): pcm (Q0HL66)
- Shewanella sp. (strain MR-7): pcm (Q0HXG4)
- Shewanella sp. (strain W3-18-1): pcm (A1RHF9)
- Shewanella woodyi (strain ATCC 51908 / MS32): pcm (B1KPT0)
- Shigella boydii serotype 18 (strain CDC 3083-94 / BS512): pcm (B2TZI8)
- Shigella boydii serotype 4 (strain Sb227): pcm (Q31XA5)
- Shigella dysenteriae serotype 1 (strain Sd197): pcm (Q32CI7)
- Shigella flexneri: pcm (Q83JY3)
- Shigella flexneri serotype 5b (strain 8401): pcm (Q0T1H4)
- Shigella sonnei (strain Ss046): pcm (Q3YYB9)
- Sodalis glossinidius (strain morsitans): pcm (Q2NVM1)
- Staphylothermus marinus (strain ATCC 43588 / DSM 3639 / JCM 9404 / F1): pcm (A3DMG3)
- Stenotrophomonas maltophilia (strain K279a): pcm (B2FK95)
- Stenotrophomonas maltophilia (strain R551-3): pcm (B4SR93)
- Stutzerimonas stutzeri (strain A1501) (Pseudomonas stutzeri): pcm (A4VJV3)
- Sus scrofa (Pig): PCMT1 (P80895)
- Synechococcus sp. (strain JA-2-3B'a(2-13)) (Cyanobacteria bacterium Yellowstone B-Prime): pcm (Q2JJN4)
- Syntrophobacter fumaroxidans (strain DSM 10017 / MPOB): pcm1 (A0LL58), pcm2 (A0LM89)
- Syntrophotalea carbinolica (strain DSM 2380 / NBRC 103641 / GraBd1) (Pelobacter carbinolicus): pcm (Q3A4N4)
- Syntrophus aciditrophicus (strain SB): pcm (Q2LUT4)
- Thermococcus onnurineus (strain NA1): pcm (B6YX51)
- Thermococcus sibiricus (strain DSM 12597 / MM 739): pcm (C6A3F2)
- Thermosipho melanesiensis (strain DSM 12029 / CIP 104789 / BI429): pcm (A6LNM3)
- Thermotoga maritima (strain ATCC 43589 / DSM 3109 / JCM 10099 / NBRC 100826 / MSB8): pcm (Q56308)
- Thiobacillus denitrificans (strain ATCC 25259 / T1): pcm (Q3SKJ2)
- Trichlorobacter lovleyi (strain ATCC BAA-1151 / DSM 17278 / SZ) (Geobacter lovleyi): pcm (B3E6I4)
- Triticum aestivum (Wheat): PCM (Q43209)
- Vibrio atlanticus (strain LGP32) (Vibrio splendidus (strain Mel32)): pcm (B7VK62)
- Vibrio campbellii (strain ATCC BAA-1116): pcm (A7MTT6)
- Vibrio cholerae serotype O1 (strain ATCC 39315 / El Tor Inaba N16961): pcm (Q9KUI8)
- Vibrio cholerae serotype O1 (strain ATCC 39541 / Classical Ogawa 395 / O395): pcm (A5F9C1)
- Vibrio cholerae serotype O1 (strain M66-2): pcm (C3LS22)
- Vibrio parahaemolyticus serotype O3:K6 (strain RIMD 2210633): pcm (Q87LQ6)
- Vibrio vulnificus (strain CMCP6): pcm (Q8DC56)
- Vibrio vulnificus (strain YJ016): pcm (Q7MHQ8)
- Xanthobacter versatilis: pcm (A7INP1)
- Xanthomonas campestris pv. campestris (strain 8004): pcm (Q4UTP9)
- Xanthomonas campestris pv. campestris (strain ATCC 33913 / DSM 3586 / NCPPB 528 / LMG 568 / P 25): pcm (Q8P9Y6)
- Xanthomonas campestris pv. campestris (strain B100): pcm (B0RTZ8)
- Xanthomonas citri pv. citri (strain 306): pcm (Q8PLR3)
- Xanthomonas euvesicatoria pv. vesicatoria (strain 85-10) (Xanthomonas campestris pv. vesicatoria): pcm (Q3BUS3)
- Xanthomonas oryzae pv. oryzae (strain KACC10331 / KXO85): pcm (Q5GYL2)
- Xanthomonas oryzae pv. oryzae (strain MAFF 311018): pcm (Q2P1L5)
- Xanthomonas oryzae pv. oryzae (strain PXO99A): pcm (B2SUB3)
- Xylella fastidiosa (strain 9a5c): pcm (Q9PF21)
- Xylella fastidiosa (strain M12): pcm (B0U4U6)
- Xylella fastidiosa (strain M23): pcm (B2I8X8)
- Xylella fastidiosa (strain Temecula1 / ATCC 700964): pcm (Q87AK5)
- Yersinia enterocolitica serotype O:8 / biotype 1B (strain NCTC 13174 / 8081): pcm (A1JJT8)
- Yersinia pestis: pcm (Q8ZBQ0)
- Yersinia pestis (strain Pestoides F): pcm (A4TQ01)
- Yersinia pestis bv. Antiqua (strain Angola): pcm (A9R115)
- Yersinia pestis bv. Antiqua (strain Antiqua): pcm (Q1C474)
- Yersinia pestis bv. Antiqua (strain Nepal516): pcm (Q1CLR2)
- Yersinia pseudotuberculosis serotype I (strain IP32953): pcm (Q66EB9)
- Yersinia pseudotuberculosis serotype IB (strain PB1/+): pcm (B2K581)
- Yersinia pseudotuberculosis serotype O:1b (strain IP 31758): pcm (A7FLX4)
- Yersinia pseudotuberculosis serotype O:3 (strain YPIII): pcm (B1JJF4)
